Reaction: 2-hydroxyphenazine-1-carboxylic acid (MNXM1372619) + NAD(P) (MNXM137) + H2O (WATER) = NAD(P)H (MNXM162231) + O2 (MNXM735438) + phenazine-1-carboxylate (MNXM9013)
Not balanced or not checked.

The same reaction in each source database:
- ModelSEED: O2 + H+ + phenazine-1-carboxylic acid + NADH-P-OR-NOP = H2O + 1-phenazinecarboxylic acid, 2-hydroxy + NAD-P-OR-NOP

Names: RXN-9065.c

Source identifiers: ModelSEED rxn25342
MetaNetX MNXR197151
